Pathway figure: Related mechanisms of TRPC3, TRPV1, L-VGCC, A2D1 and TTYH3 in regulating tumor stemness
Paper: Calcium channels as pharmacological targets for cancer therapy. Xiaozhen Liu, et al. Clin Exp Med. 2025 Mar 25;25(1). PMC11937194, F7
Candidate Homo sapiens genes, from OCR of the figure and alias matching: TRPC3, TRPV1, TTYH3, HRAS, CCND1, MMP2

Caption: The related mechanisms of TRPC3, TRPV1, L-VGCC, α2δ1 and TTYH3 in regulating tumor stemness. TRPC3 expression significantly enhances NF-κB activity, thereby inducing the proliferation, migration, and invasion capabilities of tumor cells. TRPV1 overexpression leads to the activation of AMPK and CaMKKβ phosphorylation, and a reduction in the expression of cyclin D1 and MMP2, and lead to the loss of cells stemness. L-type VGCCs can initiate the activation of p38-MAPK signaling pathway, thereby promoting cancer stemness. The VGCC auxiliary subunit α2δ1, facilitating the promotion of cancer stemness through the activation of CaMKIIδ-mediated PKM2 sequential phosphorylation. TTYH3 leads to the activation of H-Ras/A-Raf/MEK/ERK signaling pathway, and significantly promoting cancer stemness
